hsa-miR-643
Homo sapiens, miRTarBase

Content: experimentally tested microRNA to target interactions; genes are those of the organism named

Repressed targets with strong evidence (2):
- APOL6 (apolipoprotein L6): HITS-CLIP, luciferasereporterassay, westernblotting (site TAAGAGGAGGAGGAAATACAAGAGG); PMID 34071504
- MAP2K6 (mitogen-activated protein kinase kinase 6): Luciferase reporter assay, Western blotting, qRT-PCR, In situ hybridization, RNA pull down assay (site AAAAGAUUCCAUUUUAUACAAGA); PMID 34581623

Weak evidence from HITS-CLIP, PMID 19536157 (5):
- MTF1 (metal regulatory transcription factor 1)
- MAPK14 (mitogen-activated protein kinase 14)
- PRRC1 (proline rich coiled-coil 1)
- PANK3 (pantothenate kinase 3)
- SIGLEC10 (sialic acid binding Ig like lectin 10)

Weak evidence from HITS-CLIP, PMID 23313552 (2):
- SLC16A6 (solute carrier family 16 member 6)
- ZNF107 (zinc finger protein 107)

Weak evidence from HITS-CLIP, PMID 23824327 (6):
- ELAVL4 (ELAV like RNA binding protein 4)
- POC5 (POC5 centriolar protein)
- RAB3IP (RAB3A interacting protein)
- RSBN1 (round spermatid basic protein 1)
- SLC25A51 (solute carrier family 25 member 51)
- VLDLR (very low density lipoprotein receptor)

Weak evidence from PAR-CLIP, PMID 20371350 (3):
SNHG32, WBP11, BACH1

Weak evidence from PAR-CLIP, PMID 21572407 (6):
- B3GNT2 (UDP-GlcNAc:betaGal beta-1,3-N-acetylglucosaminyltransferase 2)
- FEM1A (fem-1 homolog A)
- LRRC8B (leucine rich repeat containing 8 VRAC subunit B)
- TBPL1 (TATA-box binding protein like 1)
- VCAN (versican)
- ZNF704 (zinc finger protein 704)

Weak evidence from PAR-CLIP, PMID 22012620 (1):
- BTG1 (BTG anti-proliferation factor 1)

Weak evidence from PAR-CLIP, PMID 22100165 (5):
ARID1B, C1D, CPOX, RPS27A, TMC7

Weak evidence from PAR-CLIP, PMID 23446348 (4):
- E2F7 (E2F transcription factor 7)
- PCMTD1 (protein-L-isoaspartate (D-aspartate) O-methyltransferase domain containing 1)
- PMAIP1 (phorbol-12-myristate-13-acetate-induced protein 1)
- ZNF268 (zinc finger protein 268)

Weak evidence from PAR-CLIP, PMID 23592263 (7):
AZIN1, MPRIP, NACC2, NDUFC2-KCTD14, PPP1R15B, SNRPE, YOD1

Weak evidence from PAR-CLIP, PMID 26701625 (1):
- BCL2L12 (BCL2 like 12)
